AXL (AXL receptor tyrosine kinase)
Signalling relations curated in SPIKE. Organism: Homo sapiens.

- Member of: RTKs (family)
- Interacts with: LCK (IP) [PMID 16189514]; GAS6 [PMID 16362042]; GRB2 (IP) [PMID 16189514]; SRC (IP) [PMID 16189514]; SHC1 (IP) [PMID 16189514]